Curated chemical-gene interactions, Comparative Toxicogenomics Database
Organism: Oryctolagus cuniculus

Interactions in context:
- the compound inhibits the reaction [Hydrogen Peroxide results in increased expression of CDKN1A protein] (PMID 31276434)
- SIRT1 protein promotes the reaction [the compound inhibits the reaction [Hydrogen Peroxide results in increased expression of CDKN1A protein]] (PMID 31276434)
- SIRT1 protein promotes the reaction [the compound inhibits the reaction [Hydrogen Peroxide results in increased acetylation of TP53 protein]] (PMID 31276434)
- the compound inhibits the reaction [Hydrogen Peroxide results in increased acetylation of TP53 protein] (PMID 31276434)

Effects on cell and tissue processes:
- the compound inhibits the reaction [Hydrogen Peroxide results in increased negative regulation of cell migration], in Endothelial Progenitor Cells, Cells, Cultured (PMID 31276434)
- SIRT1 protein promotes the reaction [the compound inhibits the reaction [Hydrogen Peroxide results in increased negative regulation of cell migration]], in Endothelial Progenitor Cells, Cells, Cultured (PMID 31276434)
- the compound inhibits the reaction [Hydrogen Peroxide results in increased negative regulation of cell population proliferation], in Endothelial Progenitor Cells, Cells, Cultured (PMID 31276434)
- SIRT1 protein promotes the reaction [the compound inhibits the reaction [Hydrogen Peroxide results in increased negative regulation of cell population proliferation]], in Endothelial Progenitor Cells, Cells, Cultured (PMID 31276434)
- the compound inhibits the reaction [Hydrogen Peroxide results in increased negative regulation of endothelial tube morphogenesis], in Endothelial Progenitor Cells, Cells, Cultured (PMID 31276434)
- SIRT1 protein promotes the reaction [the compound inhibits the reaction [Hydrogen Peroxide results in increased negative regulation of endothelial tube morphogenesis]], in Endothelial Progenitor Cells, Cells, Cultured (PMID 31276434)
- the compound inhibits the reaction [Hydrogen Peroxide results in increased positive regulation of NAD metabolic process], in Endothelial Progenitor Cells, Cells, Cultured (PMID 31276434)
- the compound inhibits the reaction [[Hydrogen Peroxide results in increased positive regulation of NAD metabolic process] which results in decreased abundance of NAD], in Endothelial Progenitor Cells, Cells, Cultured (PMID 31276434)
- the compound inhibits the reaction [Hydrogen Peroxide results in increased protein poly-ADP-ribosylation], in Endothelial Progenitor Cells, Cells, Cultured (PMID 31276434)
- the compound results in decreased protein poly-ADP-ribosylation, in Endothelial Progenitor Cells, Cells, Cultured (PMID 31276434)

Compound: N-(oxo-5,6-dihydrophenanthridin-2-yl)-N,N-dimethylacetamide hydrochloride (MeSH C434926)
